Protein complexes predicted from mass spectrometry experiments, hu.MAP 3.0, confidence level 2 of 6 (1 is the highest)
Organism: Homo sapiens

Complex 06309.1: CBX5, CBX1, CBX3, ZNF776, ADNP2, ZNF280C, DSN1, SUV39H2, ZNF581
Complex 06310.1: LURAP1L, ARHGEF2
Complex 06311.1: CDK5, CCNI
Complex 06312.1: ANKRD13D, FKBP11
Complex 06313.1: FKBP4, MGME1
Complex 06314.1: MTX2, IMMT, FAXC, SLC2A8, TRAK1, SAMM50
Complex 06315.1: SNAP29, STX1A, STXBP6
Complex 06316.1: SRC, SLC25A41, MVB12B
Complex 06317.1: KEAP1, ZNG1F, ZNG1B, ZNG1A
Complex 06318.1: MCM3AP, SLC25A16, MICU2, MGARP, HSPA12B, STK33
Complex 06319.1: GALK1, MSH6, PELO, FBXL12
Complex 06320.1: LCMT2, CCIN, NUDCD3, KLHL6
Complex 06321.1: MSTN, GDF11, PDIA6, PRTG
Complex 06322.1: ZNF195, ASB4
Complex 06323.1: SULT2B1, AKR1B10, PPL, GGCT, HMOX1, LCP1, TYMP, CRABP2, SERPINB5, STAT3, EPPK1, TRIM29, EVPL, TREX2, FCGBP
Complex 06324.1: RABL3, MBOAT7
Complex 06325.1: NARS1, TCEA1, FEN1, VRK1
Complex 06326.1: TMTC4, FAM217B, SNX12
Complex 06327.1: DCLK1, DCX, PLIN2
Complex 06328.1: SP4, VRK3
Complex 06329.1: AAMP, KIF22, DNAJC21, AEN
Complex 06330.1: DCUN1D3, PCDHGC3
Complex 06331.1: NOL4, LCORL, NCKAP5L
Complex 06332.1: WDR46, RRP7A
Complex 06333.1: ZNF587B, ZNF765, ZNF467, ZNF721, ZNF443, ZFP30
Complex 06334.1: MIDEAS, TRERF1, DNTTIP1
Complex 06335.1: MBD4, NET1, SMYD4, CCT8L2
Complex 06336.1: ZNF197, ZBTB24, ZNF445, ZKSCAN8, ZNF770, ZNF845, ZKSCAN3, PRDM10, ZNF236
Complex 06337.1: LARS2, PREPL
Complex 06338.1: UQCC6, GHITM, SLC52A2
Complex 06339.1: RFPL4A, FAM90A26, FAM90A1, KDM5B
Complex 06340.1: VASP, ZYX, ENAH, EVL
Complex 06341.1: CCDC85C, PPP1R11, PPP1CC, PPP1R2, PPP1CA, PPP1CB, RASSF7, PPP1R8, PPP1R7, CCDC85B, CNST, ZFYVE16, LMTK2, KIF18A, PPP1R13L, PPP1R13B, CSRNP1, CSRNP2, SH2D4A, TANC2, PLCL2, SHOC2
Complex 06342.1: NKAPL, NKAP, MYEF2, DDX41
Complex 06343.1: NUP155, PNOC
Complex 06344.1: ZNF587B, ZNF467, ZNF721, ZNF480, ZNF443, ZFP30
Complex 06345.1: ZNF24, MZF1, ZSCAN18, PGBD1, ZNF396, ZKSCAN3
Complex 06346.1: TMEM129, KCNA2, SLC12A5, UTS2R
Complex 06347.1: GNLY, EPDR1
Complex 06348.1: LYPD3, TMC4, DNAJC22
